A proposed working model of the SA, JA, ET, ROS/NO and calcium defense pathways in regulation of the resistance or susceptibility to FHB in wheat
Transcriptome-based discovery of pathways and genes related to resistance against Fusarium head blight in wheat landrace Wangshuibai. Jin Xiao, et al. BMC Genomics. 2013;14:197-197. PMC3616903, F11

A proposed working model of the SA, JA, ET, ROS/NO and calcium defense pathways in regulation of the resistance or susceptibility to FHB in wheat. The dashed arrow indicates the potential roles SA pathway in response to the Fg infection at the early infection stage.
